Fatty acid omega-oxidation
Organism: Mus musculus. WikiPathways WP33.
Classified as: fatty acid omega degradation pathway

Pathway describing the fatty acid omega-oxidation, leading to beta-oxidation.

Steps of the pathway (the order is not curated; it follows the arrows of the diagram):
1. CH3-(CH2)10-COO- -> HO-CH-(CH2)10-COO- (catalysed by Cyp2e1:Cyp1a2:Cyp1a1 complex)
2. HO-CH-(CH2)10-COO- -> HOC-(CH2)10-COO- (catalysed by Adh4:Adh7:Adh1 complex)
3. HOC-(CH2)10-COO- -> -OOC-(CH2)10-COO- (catalysed by Aldh1a1:Aldh2 complex)
4. -OOC-(CH2)10-COO- -> [Beta-oxidation] (dashed line)

Gene products (8): Adh4, Cyp2e1, Adh7, Cyp1a2, Aldh1a1, Aldh2, Cyp1a1, Adh1

Small molecules: HOC-(CH2)10-COO-, CH3-(CH2)10-COO-, HO-CH-(CH2)10-COO-, -OOC-(CH2)10-COO-

Linked pathways: Beta-oxidation